cytidine deaminase (CDA1, UniProt O65896)

Organism: Arabidopsis thaliana
Cofactors: Zinc
EC: 3.5.4.5
Copies in the complex: 2

Function
Cytidine deaminase is an enzyme in the cytosol that catalyzes a reaction in the pyrimidine deoxyribonucleosides salvage pathway whereby 2'-deoxycytidine is converted into 2'-deoxyuridine. It is a homodimer and requires a zinc ion cofactor.

Reactions catalysed
Deoxycytidine + Hydrogen Ion + Water => Deoxyuridine + Ammonium